Relations of Homo sapiens PAK4 in Comparative Toxicogenomics Database, through Pathway Commons

PAK4 is affected by 2,3,7,8-tetrachlorodibenzodioxine [PMID 17942748, 23152189]; Aflatoxin B2 alpha [PMID 30157460]; CH-223191 [PMID 28655636]; Resveratrol [PMID 23557933]; Selenium [PMID 19244175]; acrolein [PMID 32699268]; alpha-pinene [PMID 32699268]; aristolochic acid A [PMID 33212167]; benzo[a]pyrene [PMID 27901495, 30157460]; benzo[e]pyrene [PMID 30157460]; cadmium atom [PMID 35301059]; caffeine [PMID 35688186]; coumarin [PMID 35688186]; dicrotophos [PMID 28302478]; ivermectin [PMID 32959892]; methapyrilene [PMID 30157460]; ozone [PMID 32699268]; paracetamol [PMID 26690555, 33387578]; ribonucleotide; rotenone [PMID 33512557]; sunitinib [PMID 31533062]; taurine [PMID 16579726]; volatile organic compound [PMID 32699268].